Automatic matches of the figure's words to Homo sapiens gene names (unchecked): ANGPT2, BCL2, BDNF, NTRK2, MAP2, MAP1B, NEFM, AGTR1

Caption: AT2R-mediated intracellular signaling pathways involved in neuronal cells. Several intracellular signaling pathways are associated with AT2R activation in neuronal cells leading to apoptosis via activation of the phosphatase MPK-1, neurite elongation via reorganization of the cytoskeleton, or neuronal differentiation in part via upregulation of growth-factors, depending on the cell type, the context, and the environment. To date, ATIP1 is identified as a partner of AT2R involved in intracellular signaling pathway and trafficking in neuronal cells. While the evidence of an ATIP/AT2R complex comes from experiments on central nervous system neurons, we could hypothesize that a similar system exists in PNS neurons. AT2R signaling may antagonize AT1R-mediated signaling by a direct heterodimerization between the two. As well, homodimerization of AT2R might result in ligand-independent signaling.
Paper: The Angiotensin II Type 2 Receptor, a Target for Protection and Regeneration of the Peripheral Nervous System?. Aurore Danigo, et al. Pharmaceuticals (Basel). 2021 Mar;14(3):175. PMC7996246, F3
Pathway figure: AT2R-mediated intracellular signaling pathways involved in neuronal cells
